Enzyme: MEC1
Organism: Saccharomyces cerevisiae
Source: iPTMnet
Note: the organism is that of the substrates

Substrates (phosphorylation sites) (95):
- TAF10 (Taf10p): S146 (PhosphoGRID); PMID 18407956, 20190278
- GLC7 (type 1 serine/threonine-protein phosphatase catalytic subunit GLC7): S3 (PhosphoGRID); PMID 20190278, 20489023
- ENP1 (snoRNA-binding rRNA-processing protein ENP1): S172 (PhosphoGRID); PMID 17563356, 18407956, 19779198
- DDC1 (Ddc1p): T602 (PhosphoGRID); PMID 18541674, 20005839
- MET12 (methylenetetrahydrofolate reductase (NAD(P)H) MET12): S120 (PhosphoGRID); PMID 18407956, 20190278
- POL31 (DNA-directed DNA polymerase delta subunit POL31): S20 (PhosphoGRID); PMID 18407956, 20190278
- CBF1 (Cbf1p): S45 (PhosphoGRID); S48 (PhosphoGRID); PMID 17563356, 18407956, 19684113, 19779198, 19795423, 19823750, 20190278, 21177495
- MRC1 (chromatin-modulating protein MRC1): S164 (PhosphoGRID); S189 (PhosphoGRID); S434 (PhosphoGRID); S965 (PhosphoGRID); T123 (PhosphoGRID); T151 (PhosphoGRID); T179 (PhosphoGRID); T242 (PhosphoGRID); T272 (PhosphoGRID); T653 (PhosphoGRID); T882 (PhosphoGRID); T90 (PhosphoGRID); PMID 12865299, 19515819, 20190278, 18407956
- YTA7 (chromatin segregase YTA7): S1142 (PhosphoGRID); PMID 15972895, 17563356, 18407956, 19779198, 19795423, 19823750, 20190278, 20489023, 20702584, 21126336, 21177495
- TAF12 (Taf12p): S325 (PhosphoGRID); PMID 18407956, 20190278
- ZPR1 (zinc finger-containing protein ZPR1): T407 (PhosphoGRID); PMID 18407956, 20190278
- RTT107 (Rtt107p): S743 (PhosphoGRID); S800 (PhosphoGRID); S806 (PhosphoGRID); PMID 14988729, 17330950, 20190278, 18407956, 19779198, 17563356
- HTB2 (histone H2B): T129 (PhosphoGRID); PMID 20190278
- DUN1 (serine/threonine protein kinase DUN1): S176 (PhosphoGRID); S274 (PhosphoGRID); S345 (PhosphoGRID); PMID 12967660, 17114794
- SAP185 (Sap185p): S14 (PhosphoGRID); PMID 20190278
- ABF1 (DNA-binding protein ABF1): S193 (PhosphoGRID); PMID 17563356, 18407956, 21177495
- MCM4 (MCM DNA helicase complex subunit MCM4): S87 (PhosphoGRID); PMID 21070963
- SPE4 (spermine synthase): S5 (PhosphoGRID); PMID 18407956, 20190278
- SLX4 (Slx4p): S289 (PhosphoGRID); S329 (PhosphoGRID); S499 (PhosphoGRID); S627 (PhosphoGRID); S659 (PhosphoGRID); S725 (PhosphoGRID); T457 (PhosphoGRID); T474 (PhosphoGRID); T597 (PhosphoGRID); T72 (PhosphoGRID); PMID 17636031, 18407956, 20670896, 20190278
- CDC13 (telomere-binding protein CDC13): S225 (PhosphoGRID); S249 (PhosphoGRID); S255 (PhosphoGRID); S306 (PhosphoGRID); S306 (RLIMS-P); PMID 17108359, 20837994, 17563356, 18407956, 19359360, 20194442
- BIR1 (survivin): S751 (PhosphoGRID); PMID 18407956, 20190278
- INO80 (chromatin-remodeling ATPase INO80): S102 (PhosphoGRID); PMID 20190278
- IES4 (Ies4p): S11 (PhosphoGRID); S2 (PhosphoGRID); S5 (PhosphoGRID); S6 (PhosphoGRID); S9 (PhosphoGRID); PMID 17693258, 18407956, 20190278, 19795423, 19823750, 21126336
- RFA2 (Rfa2p): S122 (PhosphoGRID); PMID 15665377, 16118184, 17287358, 17330950, 18407956, 19779198, 19795423, 19823750, 20190278, 20702584, 21126336
- PSY4 (Psy4p): S415 (PhosphoGRID); PMID 18407956, 20190278
- DAK1 (dihydroxyacetone kinase): S563 (PhosphoGRID); PMID 18407956, 20190278
- RSC30 (Rsc30p): S815 (PhosphoGRID); PMID 20190278
- CBF5 (pseudouridine synthase CBF5): S395 (PhosphoGRID); S399 (PhosphoGRID); PMID 19779198, 19795423, 19823750, 20190278, 20702584, 21126336, 21177495, 17563356, 18407956
- MLH1 (mismatch repair ATPase MLH1): S441 (PhosphoGRID); PMID 17563356, 18407956
- MSH6 (mismatch repair ATPase MSH6): S102 (PhosphoGRID); S130 (PhosphoGRID); T451 (PhosphoGRID); PMID 17563356, 18407956, 20190278, 17287358
- SPT7 (SAGA histone acetyltransferase complex subunit SPT7): T78 (PhosphoGRID); PMID 17563356, 18407956, 19779198, 20190278
- ACS2 (acetate--CoA ligase ACS2): S679 (PhosphoGRID); PMID 18407956, 20190278
- VMA2 (H(+)-transporting V1 sector ATPase subunit B): S511 (PhosphoGRID); PMID 17330950, 17563356, 18407956, 19684113, 19779198, 19795423, 19823750, 20702584, 21126336
- YSH1 (cleavage polyadenylation factor subunit YSH1): S517 (PhosphoGRID); PMID 17563356, 18407956, 20190278
- SAE2 (ssDNA endodeoxyribonuclease SAE2): S249 (PhosphoGRID); S289 (PhosphoGRID); S73 (PhosphoGRID); T279 (PhosphoGRID); T90 (PhosphoGRID); PMID 16861895, 18670132
- ASG1 (Asg1p): S166 (PhosphoGRID); PMID 17563356, 18407956, 20190278
- LSC2 (succinate--CoA ligase (GDP-forming) subunit beta): S276 (PhosphoGRID); PMID 18407956, 20190278
- DAD3 (Dad3p): S43 (PhosphoGRID); PMID 20190278
- TAF9 (chromatin modification protein): T25 (PhosphoGRID); PMID 20190278
- DNA2 (bifunctional ATP-dependent DNA helicase/ssDNA endodeoxyribonuclease DNA2): S287 (PhosphoGRID); PMID 20190278
- RAD55 (putative DNA-dependent ATPase RAD55): S378 (PhosphoGRID); PMID 16793401, 20061370
- ARP7 (Arp7p): S470 (PhosphoGRID); PMID 20190278
- ZIP1 (Zip1p): S75 (PhosphoGRID); PMID 20951350
- HSP26 (chaperone protein HSP26): S208 (PhosphoGRID); S211 (PhosphoGRID); PMID 11875433, 18407956, 19684113, 19779198, 20190278
- SOK2 (Sok2p): S719 (PhosphoGRID); PMID 17563356
- PWP2 (snoRNA-binding rRNA-processing protein PWP2): S664 (PhosphoGRID); PMID 18407956, 19779198, 20190278
- MEC1 (protein kinase MEC1): S38 (PhosphoGRID); PMID 17563356, 18407956, 20190278
- HOP1 (Hop1p): S22 (PhosphoGRID); S298 (PhosphoGRID); S311 (PhosphoGRID); S454 (PhosphoGRID); S69 (PhosphoGRID); T181 (PhosphoGRID); T318 (PhosphoGRID); T547 (PhosphoGRID); PMID 18329363
- RAD53 (serine/threonine/tyrosine protein kinase RAD53): S485 (PhosphoGRID); S489 (PhosphoGRID); S568 (PhosphoGRID); S746 (PhosphoGRID); S750 (PhosphoGRID); S789 (PhosphoGRID); S791 (PhosphoGRID); S793 (PhosphoGRID); S795 (PhosphoGRID); PMID 16085488, 20190278, 15972895, 17563356, 18407956, 20489023
- NUP2 (nucleoporin NUP2): S399 (PhosphoGRID); PMID 17563356
- RSC2 (Rsc2p): T11 (PhosphoGRID); PMID 20190278
- TOA2 (transcription initiation factor IIA subunit gamma): S102 (PhosphoGRID); S104 (PhosphoGRID); S95 (PhosphoGRID); PMID 17563356, 18407956, 20190278, 19779198
- PFK1 (6-phosphofructokinase subunit alpha): S3 (PhosphoGRID); PMID 18407956, 20190278, 21126336
- HSP12 (lipid-binding protein HSP12): S21 (PhosphoGRID); PMID 17287358, 17563356, 18407956, 19779198, 19795423, 19823750, 20190278, 21177495
- NDD1 (Ndd1p): S525 (PhosphoGRID); PMID 20190278
- RAD26 (DNA-dependent ATPase RAD26): S27 (PhosphoGRID); PMID 18407956, 19901073, 20190278
- SWR1 (chromatin-remodeling protein SWR1): T657 (PhosphoGRID); PMID 20190278
- POL3 (DNA-directed DNA polymerase delta POL3): S56 (PhosphoGRID); PMID 17563356
- CDC73 (Cdc73p): S115 (PhosphoGRID); PMID 20190278
- SLT2 (mitogen-activated serine/threonine-protein kinase SLT2): S428 (PhosphoGRID); PMID 18407956, 19805511, 20489023
- SWI3 (Swi3p): S185 (PhosphoGRID); S88 (PhosphoGRID); PMID 18407956, 19779198, 19795423, 19823750, 20190278, 17563356, 21126336, 21177495
- PRP19 (E3 ubiquitin-protein ligase PRP19): S141 (PhosphoGRID); PMID 17563356, 18407956, 19779198, 20190278, 21177495
- RAD17 (Rad17p): S357 (PhosphoGRID); PMID 17563356, 18407956, 19795423, 19823750
- HTA1 (histone H2A): S129 (PhosphoGRID); PMID 11140636, 11875433, 15607975, 19795423, 20190278
- NMA111 (Nma111p): S993 (PhosphoGRID); PMID 20190278
- HTA2 (histone H2A): S129 (PhosphoGRID); PMID 15607975, 15665377, 16292314, 19795423
- DST1 (transcription elongation factor DST1): S116 (PhosphoGRID); PMID 18407956, 19779198, 20190278
- CYC8 (transcription regulator CYC8): S780 (PhosphoGRID); PMID 17563356
- SUM1 (Sum1p): S712 (PhosphoGRID); PMID 17563356, 18407956, 19779198, 20190278
- SGF73 (deubiquitination module subunit SGF73): S22 (PhosphoGRID); PMID 18407956, 20190278
- RAD23 (Rad23p): S121 (PhosphoGRID); PMID 18407956, 20190278, 21177495
- DPB4 (DNA polymerase epsilon noncatalytic subunit): S183 (PhosphoGRID); PMID 17563356, 20190278, 21177495
- MCD1 (kleisin alpha): S307 (PhosphoGRID); PMID 18407956, 20190278
- LEO1 (Paf1-complex subunit LEO1): S339 (PhosphoGRID); S34 (PhosphoGRID); PMID 17563356, 20190278
- IOC2 (Ioc2p): S262 (PhosphoGRID); S605 (PhosphoGRID); S760 (PhosphoGRID); PMID 18407956, 19779198, 20190278
- STH1 (RSC chromatin remodeling complex ATPase subunit STH1): S1172 (PhosphoGRID); T1166 (PhosphoGRID); PMID 20190278, 18407956, 21126336
- RFA1 (replication factor A subunit protein RFA1): S178 (PhosphoGRID); PMID 14642562, 17563356, 18407956, 19684113, 19779198, 19795423, 19823750, 20190278, 20702584, 21177495
- BDF1 (chromatin-binding protein BDF1): S630 (PhosphoGRID); PMID 20190278
- RFA3 (Rfa3p): S34 (PhosphoGRID); PMID 20190278
- SIN3 (transcriptional regulator SIN3): S1126 (PhosphoGRID); PMID 20190278
- RSC4 (Rsc4p): S545 (PhosphoGRID); PMID 18407956, 20190278
- HPR1 (Hpr1p): S675 (PhosphoGRID); PMID 17563356, 18407956, 19795423, 19823750, 20190278
- TRM8 (tRNA (guanine46-N7)-methyltransferase): S7 (PhosphoGRID); PMID 17563356, 18407956
- BCD1 (Bcd1p): S330 (PhosphoGRID); PMID 17330950, 20190278
- ISW2 (DNA translocase): S1082 (PhosphoGRID); PMID 17330950, 17563356, 18407956, 19779198, 20190278
- DAD1 (Dad1p): S89 (PhosphoGRID); PMID 20190278
- SPN1 (transcription factor SPN1): S23 (PhosphoGRID); PMID 17330950, 17563356, 18407956, 19684113, 19779198, 19795423, 19823750, 20190278, 20702584, 21177495
- ABD1 (mRNA (guanine-N7)-methyltransferase): S12 (PhosphoGRID); PMID 20190278
- IES1 (Ies1p): S36 (PhosphoGRID); PMID 18407956, 20190278
- REV1 (deoxycytidyl transferase): S31 (PhosphoGRID); PMID 19528320
- EAF3 (Eaf3p): S50 (PhosphoGRID); PMID 17563356, 18407956, 20190278
- RAD9 (chromatin-binding protein RAD9): S435 (PhosphoGRID); S989 (PhosphoGRID); T390 (PhosphoGRID); T398 (PhosphoGRID); T410 (PhosphoGRID); T421 (PhosphoGRID); T457 (PhosphoGRID); T603 (PhosphoGRID); PMID 12049741, 15060150, 20190278, 15972895, 17563356, 18407956
- RIF1 (DNA-binding protein RIF1): S1351 (PhosphoGRID); PMID 17563356
- MEC3 (Mec3p): S452 (PhosphoGRID); PMID 17563356, 18407956
- SIR4 (chromatin-silencing protein SIR4): S692 (PhosphoGRID); PMID 18407956, 20190278
